Regulon: ArgR regulon
Organism: Nakamurella multipartita DSM 44233
Source: RegPrecise 3
Regulator type: Transcription factor
Size: 8 genes in 1 operons
Method: comparative genomics reconstruction; positions are relative to the first gene's start codon
Biological process: Arginine biosynthesis
Effector: Arginine
Regulator family: ArgR
Regulator locus tag: Namu_4126
Regulog: ArgR - Frankineae/Propionibacterineae/Pseudonocardiaceae

Regulated operons:
Operon argC-argJ-argB-argD-argF-argR-argG-argH
  Site: CTGGATAACCATGCAT at -52 (score 4.8)
  argC (Namu_4131): N-acetyl-gamma-glutamyl-phosphate reductase (EC 1.2.1.38)
  argJ (Namu_4130): Glutamate N-acetyltransferase (EC 2.3.1.35) / N-acetylglutamate synthase (EC 2.3.1.1)
  argB (Namu_4129): Acetylglutamate kinase (EC 2.7.2.8)
  argD (Namu_4128): Acetylornithine aminotransferase (EC 2.6.1.11)
  argF (Namu_4127): Ornithine carbamoyltransferase (EC 2.1.3.3)
  argR (Namu_4126): Arginine metabolism transcriptional regulator ArgR, ArgR family
  argG (Namu_4125): Argininosuccinate synthase (EC 6.3.4.5)
  argH (Namu_4124): Argininosuccinate lyase (EC 4.3.2.1)
